MNXR102281: Cytochrome P450 2E1

Reaction: 4-nitrocatechol + NADP(+) + H2O = H(+) + 4-nitrophenol + O2 + NADPH
Mass and charge balanced.
Compounds:
- 4-nitrocatechol (MNXM1982; chebi:57730), C6H4NO4, charge -1, SMILES O=[N+]([O-])C1=CC=C([O-])C(O)=C1
- NADP(+) (MNXM5; chebi:58349), C21H25N7O17P3, charge -3, SMILES NC(=O)C1=CC=C[N+]([C@@H]2O[C@H](COP(=O)([O-])OP(=O)([O-])OC[C@H]3O[C@@H](N4C=NC5=C4N=CN=C5N)[C@H](OP(=O)([O-])[O-])[C@@H]3O)[C@@H](O)[C@H]2O)=C1
- H2O (WATER; mnx:WATER), H2O, charge 0, SMILES [H]O[H]
- H(+) (MNXM1; mnx:PROTON), H, charge 1, SMILES [H+]
- 4-nitrophenol (MNXM526; chebi:57917), C6H4NO3, charge -1, SMILES O=[N+]([O-])C1=CC=C([O-])C=C1
- O2 (MNXM735438; chebi:15379), O2, charge 0, SMILES O=O
- NADPH (MNXM738702; chebi:57783), C21H26N7O17P3, charge -4, SMILES NC(=O)C1=CN([C@@H]2O[C@H](COP(=O)([O-])OP(=O)([O-])OC[C@H]3O[C@@H](N4C=NC5=C4N=CN=C5N)[C@H](OP(=O)([O-])[O-])[C@@H]3O)[C@@H](O)[C@H]2O)C=CC1
EC numbers: 1.14.13.29 (4-nitrophenol 2-monooxygenase); 1.14.13.n7 (4-nitrophenol 2-hydroxylase)

The same reaction in each source database:
- BiGG P4502E1 (Cytochrome P450 2E1): H2O H2O + Nicotinamide adenine dinucleotide phosphate + 2,4 dihydroxy nitrophenol = H+ + Nicotinamide adenine dinucleotide phosphate - reduced + O2 O2 + 4-Nitrophenol
- MetaCyc RXN-14162: 4-nitrophenol + NADPH + dioxygen + 2 H+ => 4-nitrocatechol + NADP+ + H2O
- Rhea 26205: 4-nitrophenol + NADPH + O2 + H(+) = 4-nitrocatechol + NADP(+) + H2O
- ModelSEED rxn41768: NADPH + O2 + H+ + PNP = H2O + NADP + 4-Nitrocatechol
- VMH P4502E1: O2 + h + Nicotinamide adenine dinucleotide phosphate - reduced + 4-nitrophenolate => Water + 2-hydroxy-4-nitrophenolate + Nicotinamide adenine dinucleotide phosphate
